# Hypertrophic Osteoarthropathy, Primary, Autosomal Dominant
Organism: Homo sapiens
Source: DisGeNet, disease

Members (2):
- HPGD, SLCO2A1